# Diacylglycerol O-acyltransferase 1 (DGAT1, UniProt O75907)

Organism: Homo sapiens
EC: 2.3.1.20; 2.3.1.76

## Reactions catalysed
11-cis-Retinol + Acetyl-CoA => Retinyl palmitate + Coenzyme A
Vitamin A + Acetyl-CoA => Retinyl ester + Coenzyme A

## Function
Catalyzes the terminal and only committed step in triacylglycerol synthesis by using diacylglycerol and fatty acyl CoA as substrates. In contrast to DGAT2 it is not essential for survival. May be involved in VLDL (very low density lipoprotein) assembly. In liver, plays a role in esterifying exogenous fatty acids to glycerol. Functions as the major acyl-CoA retinol acyltransferase (ARAT) in the skin, where it acts to maintain retinoid homeostasis and prevent retinoid toxicity leading to skin and hair disorders.